# IFT172
Type: protein
Organism: Homo sapiens
Identifier: Q9UG01
Protein name: Intraflagellar transport protein 172 homolog

Curated causal relations that act on it:
- RFX4 (Transcription factor RFX4) increases the expression of IFT172 by transcriptional regulation (indirect).
  Evidence (PMID 19887680; Homo sapiens): We find that Ift172, which encodes an intraflagellar transport protein necessary for ciliogenesis, is a direct transcriptional target of Rfx4